A pathway in Mycobacterium tuberculosis.

Interactions:
- Glutamine -> gltB
- gltB -> Glutamate
- Glutamate -> GDH
- GDH -> α-Ketoglutarate
- α-Ketoglutarate -> KDH (kgd)
- α-Ketoglutarate -> gltB
- KDH (kgd) -> Succinyl-CoA
- Succinyl-CoA -> Succinate
- Succinate -> Isocitrate
- Isocitrate -> Succinate
- Isocitrate -> Glyoxylate
- Isocitrate -> α-Ketoglutarate
- GarA -| KDH (kgd) (PMID 23962235)
- GarA -| GDH (PMID 23962235)
- GarA -> gltB (PMID 23962235)

Genes and proteins (4): gltB, garA, kgd, gdh

Metabolites: Succinate, Glutamate, Isocitrate, Glutamine, Glyoxylate, Succinyl-CoA, α-Ketoglutarate

Pathway name: TCA cycle
Mycobacterium tuberculosis pathway, WikiPathways WP2563
Classified as: classic metabolic pathway; citric acid cycle pathway

Literature for components:
- gltB: PMID 23962235
- GarA: PMID 23962235
- KDH (kgd): PMID 23962235
References:
- Ventura M et al. (2013) GarA is an essential regulator of metabolism in Mycobacterium tuberculosis. Mol Microbiol. PMID 23962235